# The Transient Receptor Potential Ca2+/Cation Channel (TRP-CC) Family (TC 1.A.4) (part 3 of 4)

Transporter Classification Database family. Class 1: Channels/Pores; subclass 1.A: α-Type Channels. Superfamily: VIC Superfamily. 75 transport systems.

1.A.4.5.5  ADP-ribose/NAD/pyrimidine nucleotide-gated Ca2+ permeable, cation nonselective, long transient receptor potential channel-2, LTRPC2; Melastatin 2; TRPM2 (ATP inhibitable). The 3-D structure resembles a swollen bell shaped structure (Maruyama et al., 2007). It can be converted to an anion-selective channel by introducing a lysyl residue in TMS 6 (Kuhn et al., 2007). It transports Ca2+ and Mg2+ with equal facility (Xia et al., 2008). Four Ca2+ ions activate TRPM2 channels by binding in deep crevices near the pore but intracellularly of the gate (Csanády and Törocsik, 2009). Protons also regulate activity (Starkus et al., 2010). It is present in the plasma membrane and lysosomes, and plays a role in ROS-induced inflammatory processes and cell death. Melastatin is required for innate immunity against Listeria monocytogenes (Knowles et al., 2011). It functions in pathogen-evoked phagocyte activation, postischemic neuronal apoptosis, and glucose-evoked insulin secretion, by linking these cellular responses to oxidative stress (Tóth and Csanády, 2012). Pore collapse upon prolonged stimulation underlies irreversible inactivation (Tóth and Csanády 2012). TRPM2 is preferentially expressed in cells of the myeloid lineage and modulates signaling pathways converging into NF-kB but does not seem to play a major role in myeloid leukemogenesis. Its loss does not augment the cytotoxicity of standard AML chemotherapeutic agents (Haladyna et al. 2016). TrpM2, expressed in hypothalamic neurons in the brain is a thermosensitive, redox-sensitive channel, required for thermoregulation. It regulates body temperature, limiting fever and driving hypothermia (Song et al. 2016). Tseng et al. 2016 suggested a mechanistic link between TRPM2-mediated Ca2+ influx and p47 phox signaling to induce excess ROS production and TXNIP-mediated NLRP3 inflammasome activation under high gllucose in Type 2 diabetes Mellitus. The cryoEM strcuture reveals a C-terminal NUDT9 homology (NUDT9H) domain responsible for binding ADP-ribose(ADPR) (Wang et al. 2018). Both ADPR and Ca2+ are required for TRPM2 activation, and structures with ADPR and Ca2+ show both intra- and inter-subunit interactions with the N-terminal TRPM homology region (MHR1/2/3) in the apo state, but undergoing conformational changes upon ADPR binding, resulting in rotation of MHR1/2 and disruption of the inter-subunit interaction. Ca2+ binding further engages transmembrane helices and the conserved TRP helix to cause conformational changes at the MHR arm and the lower gating pore to potentiate channel opening (Wang et al. 2018). Consecutive structural rearrangements and channel activation are induced by binding of ADPR in two indispensable locations, and the binding of Ca2+ in the transmembrane domain (Huang et al. 2019). An N-terminal TRPC2 splice variant of 213 aas inhibits calcium influx (Chu et al. 2005). An antogonists of channel function has been identified (Cruz-Torres et al. 2020). A point mutant of TrpM2 (rs93315) has been identified as a risk factor for bipolar disorder (Mahmuda et al. 2020). Two gates orchestrate the opening of human TRPM2 (Rish et al. 2022). Protein kinase C (PKC)-mediated phosphorylation of TRPM2 Thr738 counteracts the effect of cytosolic Ca2+ and elevates the temperature threshold (Kashio et al. 2022). Citronellal suppresses the expression of NHE1 and TPRM2, alleviates oxidative stress-induced mitochondrial damage, and imposes a protective effect on endothelial dysfunction in type 2 diabetes mellitus rats (Yin et al. 2022). Key residues, E829 and R845, are involved in TRPM2 channel gating (Luo et al. 2022). TRPM2 is a prognostic factor correlated with immune infiltration in ovarian cancer (Huang et al. 2023). The TRPM2 ion channel regulates metabolic and thermogenic adaptations in adipose tissue of cold-exposed mice (Benzi et al. 2023). A TRPM2-driven signalling cycle orchestrates abnormal inter-organelle crosstalk in cardiovascular and metabolic diseases (AlAhmad et al. 2025).
  Example: LTRPC2 of Homo sapiens [Animals]
  Substrates: calcium(2+), inorganic cation
  Protein: TRPM2 (O94759) - Transient receptor potential cation channel subfamily M member 2 - Homo sapiens (Human) - 8 TMS - Membrane / Multi-pass membrane protein
  Structures: 6MIX, 6MIZ, 6MJ2, 6PUO, 6PUR, 6PUS, 6PUU
  OMIM: 603749
  PMIDs: 9806837, 11960981, 12594222, 15708008, 10830953, 11385575, 11509734, 11804595, 19608861
  Pfam: PF00520

1.A.4.5.6  Transient receptor potential cation channel subfamily, member 3, TRPM3. It is subject to muscarinic receptor activation. An alternative ion permeation pathway in TRPM3 allows large inward currents upon hyperpolarization, independently of the central pore. Four residues in S4 (W982, R985, D988 and G991) are determinants of the properties of the alternative ion permeation pathway (Held et al. 2018). TRPM3 is a thermosensitive TRP channel, playing a central role in noxious heat sensation. Volitile anesthetics (VAs) inhibit TRPM3-mediated transmembrane currents. Chloroform, halothane, isoflurane and sevoflurane inhibited both the agonist-induced (pregnenolone sulfate, CIM0216) and heat-activated Ca2+ signals and transmembrane currents in a concentration dependent way in cells overexpressing recombinant TRPM3 (Kelemen et al. 2020). Among the tested VAs, halothane was the most potent blocker (IC50=0.52+/-0.05 mM). VAs exerted their effects on native TRPM3 channels expressed in sensory neurons of the dorsal root ganglia. While volatile anesthetics activate certain sensory neurons independently of TRPM3, they strongly and reversibly inhibit the agonist-induced TRPM3 activity (Kelemen et al. 2020).
  Example: TrpM3 of Homo sapiens (Q9HCF6) [Animals]
  Protein: TRPM3 (Q9HCF6) - Transient receptor potential cation channel subfamily M member 3 - Homo sapiens (Human) - 9 TMS - Membrane / Multi-pass membrane protein
  PMIDs: 12672799, 15164053, 11230166, 12672827, 10997877
  Pfam: PF00520

1.A.4.5.7  Cold-sensitive (opens with decreasing temperatures; e.g., <22°C) and menthol-sensitive cation-selective channel, transient receptor potential melastatin 8 (TRPM8). TRPM8 is activated by low temperatures and cooling agents such as menthol. It underlies the cold-induced excitation of sensory neurons. Its gating is regulated by voltage and lysophospholipids which induce prolonged channel opening (Vanden Abeele et al., 2006; Bautista et al., 2007; Matta and Ahern, 2007). It can be converted to an anion-selective channel by introducing a lysyl residue in TMS 6 (Kuhn et al., 2007). Gating of TRPM8 channels is activated by cold and chemical agonists in planar lipid bilayers (Zakharian et al., 2010). Residues involved in intra- and intersubunit interactions have been identified, and their link with channel activity, sensitivity to icilin, menthol and cold, and their impact on channel oligomerization have been measured (Bidaux et al. 2015). Targeting the small isoform of TRPM8 may be useful to fight prostate cancer (Bidaux et al. 2016). The human isoform is 83% identical to the TRPM8 of the collared flycatcher (TC# 1.A.4.5.13), the structure of which has been characterized to 4.1 Å resolution (Yin et al. 2018). Activation of TRPM8 by cooling compounds relies on allosteric actions of agonist and the membrane lipid, phosphatidylinositol 4,5-bisphosphate (PIP2). The cryoEM structures of TRPM8 in complex with the synthetic cooling compound icilin, PIP2, and Ca2+, as well as in complex with the menthol analog WS-12 and PIP2 revealed the binding sites for cooling agonists and PIP2 in TRPM8. PIP2 binds to TRPM8 in two different modes, which illustrate the mechanism of allosteric coupling between PIP2 and agonists. 4TMS-TRPM8 isoforms form functional channels in the ER and participate in regulation of the steady-state Ca2+ concentration in mitochondria and the ER. 4TMS-TRPM8 isoforms are ER Ca2+ release channels (Bidaux et al. 2018). Human PIRT (TC# 8.A.64) attenuates human TPRM8 conductance, unlike mouse PIRT, which enhances mouse TRPM8 conductance (Hilton et al. 2018). PIRT and the TRPM8 S1–S4 domain interact with a 1:1 binding stoichiometry, suggesting that a functional tetrameric TRPM8 channel has four PIRT-binding sites (Hilton et al. 2018). TRPM8 has been implicated in nociception and pain and is regarded as an attractive target for the pharmacological treatment of neuropathic pain syndromes. A series of analogues of N,N'-dibenzyl tryptamine 1, a potent TRPM8 antagonist, were made and studied. Molecular modeling studies identified the putative binding mode of these antagonists, suggesting that they could influence an interaction network between the S1-4 transmembrane segments and the TRP domains of the channel subunits (Bertamino et al. 2018). Cold sensitivity is due to nonconserved residues located within the pore loop (residues 526 - 556) (Pertusa et al. 2018). Diver et al. 2019 have presented cryo-EM structures of TRPM8 in ligand-free, antagonist- or calcium-bound forms, revealing how robust conformational changes give rise to two non-conducting states, closed and desensitized. A malleable ligand-binding pocket accommodates drugs of diverse chemical structures, and delineates the ion permeation pathway, including the contribution of lipids to pore architecture. Direct calcium binding mediates stimulus-evoked desensitization. Large rearrangements within the S4-S5 linker reposition the S1-S4 and pore domains relative to the TRP helix, suggesting a model for modulation of TRPM8 and possibly other TRP channels (Diver et al. 2019). Menthol binding induces wide-spread conformational rearrangements within the transmembrane domains. A temporal sequence of conformational changes in the S6 bundle crossing and the selectivity filter leading to channel activation was estimated (Xu et al. 2020). Yin et al. 2022 presented cryo-electron microscopy structures of mouse TRPM8 in closed, intermediate, and open states along the ligand- and PIP2-dependent gating pathways. The results uncover two discrete agonist sites, state-dependent rearrangements in the gate positions, and a disordered-to-ordered transition of the gate-forming S6 - elucidating the molecular basis of chemically induced cool sensation in mammals. TRPM8 affects relative "cooling and heating" of subcellular organelles in microglia (Shikha et al. 2024). The amino acids present in the lipid/water interface (LWI) region are more conserved than the TMSs. TRPM8 also has several conserved cholesterol-binding motifs where cholesterol can bind in different modes (Shikha et al. 2024). TRPM8 activation inhibits neuroinflammation and ameliorates neurodegeneration by modulating Nrf2/HO-1 and NF-κB pathways (Gao et al. 2025).
  Example: TRPM8 of Homo sapiens [Animals]
  Substrates: calcium(2+), inorganic cation
  Protein: TRPM8 (Q7Z2W7) - Transient receptor potential cation channel subfamily M member 8 - Homo sapiens (Human) - 8 TMS - Membrane / Multi-pass membrane protein
  OMIM: 606678
  PMIDs: 11325849, 15489334, 12858355, 15306801
  Pfam: PF00520

1.A.4.5.8  The intestinal/renal Mg2+ absorption Mg2+ influx channel, Melastatin6 or TRPM6 (5x higher affinity for Mg2+ than Ca2+; regulated by internal Mg2+) (Voets et al., 2004). TRPM6 and its closest homologue TRPM7 (also a Mg2+-permeable cation channel) assemble to form a functional heterooligomeric channel (Chubanov et al., 2004). Mutations in TRPM6 promotes hypomagnesemia with secondary hypocalcemia (Chubanov et al., 2007). TRPM6 and the closely related TRPM7 are large channel-kinase proteins (Li et al., 2007; Schmitz et al., 2007). TRPM7 also transports protons competitively with Mg2+ and Ca2+ (Numata and Okada, 2008). Intracellular ATP regulates TRPM6 channel activity via its α-kinase domain independently of α-kinase activity (Thébault et al., 2008). Also plays a role in Zn2+ homeostasis and Zn2+- mediated neuronal injury (Inoue et al., 2010). The protein is cleaved to release a chromatin-modifying kinase (Krapivinsky et al. 2014). TRPM7 is a Mg2+ sensor and transducer of signaling pathways under stressful environmental conditions. Its kinase can act on its own in chromatin remodeling processes, but TRPM6's kinase activity regulates intracellular trafficking of TRPM7 and TRPM7-dependent cell growth (Cabezas-Bratesco et al. 2015). Residues involved in cation selectivity have been identified (Topala et al. 2007); reviewed by Schäffers et al. 2018. Calmodulin (CaM) and S100A1 share the same binding domain at the TRPM6 N-terminus although the ligand-binding mechanisms may be different (Zouharova et al. 2019). TRPM7 activation potentiates store-operated Ca2+ entry (SOCE) in enamel cells but requires ORAI (Souza Bomfim et al. 2020). TRPM7 is a cation channel that regulates transmembrane Mg2+ and Ca2+ and is involved in a variety of (patho)physiological processes in the cardiovascular system, contributing to hypertension, cardiac fibrosis, inflammation, and atrial arrhythmias (Liu et al. 2023). TRPM7 is a master regulator of the organismal balance of divalent cations that plays an essential role in embryonic development, immune responses, cell mobility, proliferation, and differentiation. It is implicated in neuronal and cardiovascular disorders, tumor progression and is a drug target. Cryo-EM, functional analysis, and molecular dynamics simulations uncovered two distinct structural mechanisms of TRPM7 activation (Nadezhdin et al. 2023). Specific roles may be played by TRPM7 channels in several different neurodegenerative conditions, and the factors that are responsible for TRPM7 channel regulation have the same potential (Soni et al. 2024). Clinical features due to TRPM6 mutations in an infant with hypomagnesemia and secondary hypocalcemia (Yang et al. 2019). TRPM7 channel activity promotes the pathogenesis of abdominal aortic aneurysms (Zong et al. 2025).
  Example: TRPM6 of Homo sapiens (NP_060132) TRPM7 of Homo sapiens (TC #1.A.4.5.1) [Animals]
  Substrates: calcium(2+), magnesium(2+)
  Protein: TRPM6 (Q9BX84) - Transient receptor potential cation channel subfamily M member 6 - Homo sapiens (Human) - 8 TMS - Membrane / Multi-pass membrane protein
  OMIM: 602014, 607009
  PMIDs: 11357414, 12032568, 14976260, 15164053, 17344846
  Pfam: PF02816, PF00520

1.A.4.5.9  Transient receptor potential cation channel TrpM
  Example: rpM of Drosophila melanogaster [Animals, T9.a.14.4.12]
  Substrates: cation
  Protein: Trpm (A8DYE2) - Transient receptor potential cation channel trpm - Drosophila melanogaster (Fruit fly) - 9 TMS - Membrane / Multi-pass membrane protein
  PMIDs: 10731132, 12537572, 12537569, 17018572, 18327897
  Pfam: PF00520

1.A.4.5.10  TrpCC family member, Gon2. Required for initiation and continuation of postembryonic mitotic cell division of gonadal cells Z1 and Z4. Zygotic expression is necessary for hermaphrodite fertility. Probably a cation channel that functions together with Gem1 (TC#2.A.1.13.22) (Kemp et al. 2009).
  Example: Gon-2 of Caenorhabditis elegans [Animals]
  Substrates: cation
  Protein: gon-2 (Q93971) - Transient receptor potential channel - Caenorhabditis elegans - 7 TMS - Membrane / Multi-pass membrane protein

1.A.4.5.11  Transient receptor potential cation channel subfamily M member 8, TrpM8, the primary cold and menthol receptor in humans. The structure has been solved for the collared flycatcher at 4.1 Å resolution (6BPQ_A - D (Yin et al. 2017).
  Example: TrpM8 of Ficedula albicollis (collared flycatcher) [Eukaryota, Metazoa]

1.A.4.5.12  TrpM4 of 1213 aas and 6 TMSs. Calcium-activated non selective cation channel that mediates membrane depolarization. While it is activated by increases in intracellular Ca2+, it is impermeable to it. It does mediate transport of monovalent cations (Na+ > K+ > Cs+ > Li+), leading to depolarize the membrane. It thereby plays a central role in the function of cardiomyocytes, neurons from entorhinal cortex, dorsal root and vomeronasal neurons, endocrine pancreas cells, kidney epithelial cells, cochlea hair cells etc. It also participates in T-cell activation by modulating Ca2+ oscillations after T lymphocyte activation (Demion et al. 2007). The structure has been determined by cryo EM both with and without ATP (Guo et al. 2017). It consists of multiple transmembrane and cytosolic domains, which assemble into a three-tiered architecture. The N-terminal nucleotide-binding domain and the C-terminal coiled-coil participate in the tetrameric assembly of the channel; ATP binds at the nucleotide-binding domain to inhibit channel activity. TRPM4 has an exceptionally wide filter although it is only permeable to monovalent cations; filter residue Gln973 is essential in defining monovalent selectivity. The S1-S4 domain and the post-S6 TRP domain form the central gating apparatus that probably houses the Ca2+- and PtdIns(4,5)P2-binding sites (Guo et al. 2017). TRPM4 currents are activated by micromolar concentrations of cytoplasmic Ca2+and progressively desensitized. Zhang et al. 2005 showed that desensitization can be explained by a loss of phosphatidylinositol 4,5-bisphosphate (PI(4,5)P(2)) from the channels. TrpM4 interacts directly with glutamate N-methyl-D-aspartate receptor channels (NMDARs) to promote excitotoxicity. Small-molecule interface inhibitors prevent NMDAR-TRPM4 physical coupling and eliminate excitotoxicity. They are therefore neuroprotectants (Yan et al. 2020). Knockdown of the TRPM4 channel alters cardiac electrophysiology and hemodynamics in a sex- and age-dependent manner in mice (Arullampalam et al. 2023). Ulinastatin modulates TRPM4 expression and apoptosis to mitigate cognitive dysfunction in aged perioperative neurocognitive disorder rats (Xia et al. 2025).
  Example: TRPM4 of Mus musculus
  Substrates: lithium(1+), sodium(1+), potassium(1+), caesium(1+)
  Protein: Trpm4 (Q7TN37) - Transient receptor potential cation channel subfamily M member 4 - Mus musculus (Mouse) - 5 TMS - Cell membrane / Multi-pass membrane protein
  Structures: 6BCJ, 6BCL, 6BCO, 6BCQ

1.A.4.5.13  TRPM8 of the collared flycatcher of 1103 aas. It is 83% identical to the human ortholog. Its structure has been determined to ~4.1 Å resolution by cryo EM (Yin et al. 2018). The structure reveals a three-layered architecture. The amino-terminal domain with a fold distinct among known TRP structures, together with the carboxyl-terminal region, forms a large two-layered cytosolic ring that extensively interacts with the transmembrane channel layer. The structure suggests that the menthol-binding site is located within the voltage-sensor-like domain and thus provides a structural glimpse of the design principle of the molecular transducer for cold and menthol sensation (Yin et al. 2018). TrpM8 is the primary cold and menthol receptor in humans. The structure has been solved for the collared flycatcher at 4.1 Å resolution (6BPQ_A - D (Yin et al. 2017). Transient receptor potential cation channel subfamily M member 8, TrpM8, the primary cold and menthol receptor in humans. The structure has been solved for the collared flycatcher TrpM8 at 4.1 Å resolution (6BPQ_A - D (Yin et al. 2017). Transient receptor potential cation channel subfamily M member 8, TrpM8 is the primary cold and menthol receptor in humans. The structure has been solved for the collared flycatcher at 4.1 Å resolution (6BPQ_A - D (Yin et al. 2017). Cold thermoreceptor neurons detect temperature drops with highly sensitive molecular machinery concentrated in their peripheral free nerve endings. The main molecular entity responsible for cold transduction in these neurons is the thermo-TRP channel TRPM8. Cold, cooling compounds such as menthol, voltage, and osmolality rises activate this polymodal ion channel. Dysregulation of TRPM8 activity underlies several physiopathological conditions, including painful cold hypersensitivity in response to axonal damage, migraine, dry-eye disease, an overactive bladder, and several forms of cancer. TRPM8 could be an attractive target for treating these highly prevalent diseases. Different mutagenesis approaches have allowed the identification of specific amino acids in the cavity comprised of the S1-S4 and TRP domains that determine modulation by chemical ligands (Pertusa et al. 2023). Different studies revealing specific regions within the N- and C-termini and the transmembrane domain contribute to cold-dependent TRPM8 gating. Pertusa et al. 2023 highlight the milestones in the field: cryo-EM structures of TRPM8 that have provided a better comprehension of the 21 years of research on this ion channel, shedding light on the molecular bases underlying its modulation, and promoting the future rational design of novel drugs to selectively regulate abnormal TRPM8 activity under pathophysiological conditions (Pertusa et al. 2023).
  Example: TRPM8 of Ficedula albicollis (Collared flycatcher) (Muscicapa albicollis)
  Substrates: sodium(1+), potassium(1+), rubidium(1+)
  Protein: U3JD03 - Transient receptor potential cation channel subfamily M member 8 - Ficedula albicollis (Collared flycatcher) - 8 TMS
  Structures: 6BPQ

1.A.4.5.14  TrpM5 of 1165 aas and 8 - 10 TMSs. cryo-EM structures have been solved in an apo closed state, a Ca2+-bound open state, and an antagonist-bound inhibited state. Ruan et al. 2021 defined two novel ligand binding sites: a Ca2+ site (CaICD) in the intracellular domain and an antagonist site in the transmembrane domain (TMD). The CaICD site is unique to TRPM5 and has two roles: modulating the voltage dependence and promoting Ca2+ binding to the CaTMD site, which is conserved throughout TRPM channels. Conformational changes initialized from both Ca2+ sites cooperatively open the ion-conducting pore. The antagonist NDNA wedges into the space between the S1-S4 domain and the pore domain, stabilizing the transmembrane domain in an apo-like closed state (Ruan et al. 2021). It and phospholipase C-β2 colocalize in taste receptor cells (Yoshida et al. 2007).
  Example: TrpM45 of Danio rerio (Zebrafish) (Brachydanio rerio)
  Substrates: sodium(1+), potassium(1+), caesium ion
  Protein: trpm5 (S5UH55) - Transient receptor potential cation channel subfamily M member 5 - Danio rerio (Zebrafish) (Brachydanio rerio) - 8 TMS - Membrane / Multi-pass membrane protein

1.A.4.6.1  Cold-activated cation channel in nociceptive sensory neurons, ANKTM1 (TRPA1; the Wasabi receptor), with lower activation temperature (in the noxious cold range) than TRPM8 (TC #1.A.4.5.7) (Story et al., 2003). It translates sound into electric signals in the ear. It sits at the tips of cilia in the inner ear and allows passage of K+ and Ca2+ into the cell. Vibrations in the hair cause the channel to open and close. The frequency of the sound waves generate an electrical signal of the same frequency (Jordt et al., 2004). (Shows 25% identity with α-latrotoxin precursor (TC #1.C.63.1.1) in its N-terminal half.) TRPA1 is a polyunsaturated fatty acid sensor in mammals, but not in flies and fish (Motter and Ahern, 2012). TRPA1 is regulated by its N-terminal ankyrin repeat domain (Zayats et al., 2012). Agonistic/antagonistic properties of lactones in food flavors on the sensory ion channels, TRPV1 and TRPA1 have been reviewed (Ogawa et al. 2022). TRPA1 is a homotetrameric non-selective calcium-permeable channel. It contributes to chemical and temperature sensitivity, acute pain sensation, and development of inflammation (Kvetkina et al. 2024). HCIQ2c1 is a peptide from the sea anemone, Heteractis magnifica, that inhibits serine proteases. HCIQ2c1 significantly reduces AITC- and capsaicin-induced pain and inflammation in mice. Electrophysiology recordings in Xenopus oocytes expressing rat TRPA1 channel revealed that HCIQ2c1 binds to open TRPA1 and prevents its transition to closed and inhibitor-insensitive 'hyperactivated' states. NMR study of the 15N-labeled recombinant HCIQ2c1 analog described a classical Kunitz-type structure and revealed two dynamic hot-spots (loops responsible for protease binding and regions near the N- and C-termini) that exhibit simultaneous mobility on two timescales (ps-ns and μs-ms). In modelled HCIQ2c1/TRPA1 complex, the peptide interacts simultaneously with one voltage-sensing-like domain and two pore domain fragments from different channel's subunits, and with lipid molecules. The model explains stabilization of the channel in the open conformation and the restriction of 'hyperactivation', which are probably responsible for the observed analgetic activity. HCIQ2c1 is the third peptide ligand of TRPA1 from sea anemones and the first Kunitz-type ligand of this channel. HCIQ2c1 is a prototype of efficient analgesic and anti-inflammatory drugs (Kvetkina et al. 2024). TRPA1 channels modulate cutaneous vasodilation during exercise in the heat in young adults when Nitric oxide synthase (NOS) is inhibited (Hattori et al. 2025).
  Example: ANKTM1 of Mus musculus (Q8BLA8) [Animals]
  Substrates: calcium(2+), potassium(1+)
  Protein: Trpa1 (Q8BLA8) - Transient receptor potential cation channel subfamily A member 1 - Mus musculus (Mouse) - 6 TMS - Membrane / Multi-pass membrane protein
  PMIDs: 12654248, 16141072, 15489334, 15483558, 15194861, 15046718, 15843607, 16564016
  Pfam: PF00023

1.A.4.6.2  Warm-activated thermosensory cation channel of insects, ThermoTRPV, ANKTM1 or TrpA1 (Viswanath et al., 2003). It is required to control activity during the warm part of the day (Roessingh et al. 2015). The TrpA1(A) transcript spliced with exon10b (TrpA1(A)10b) that is present in a subset of midgut enteroendocrine cells (EECs) is critical for uracil-dependent defecation of microorganisms (Du et al. 2016). TrpA1 is a shear stress mechanosensing channel regulating intestinal stem cell proliferation in Drosophila (Gong et al. 2023). Linkage of alternative exon assembly in Drosophila TrpA1 transcripts has been demonstrated (Du et al. 2024). TRPA1 in Aedes albopictusis 72% identical to this protein. It has been cloned and functionally characterized (Lv et al. 2025).
  Example: ANKTM1 of Drosophila melanogaster (1197 aas; Q7Z020) [Animals]
  Substrates: cation
  Protein: TrpA1 (Q7Z020) - Transient receptor potential cation channel subfamily A member 1 - Drosophila melanogaster (Fruit fly) - 6 TMS - Membrane / Multi-pass membrane protein
  PMIDs: 10731132, 12537572, 12815418, 15681611
  Pfam: PF00023, PF00520

1.A.4.6.3  The nociceptive neuron TRPA1 (Trp-ankyrin 1) (also called the Wasabi Receptor) senses peripheral damage by transmitting pain signals (activated by cold temperatures, pungent compounds and environmental irritants). Noxious compounds also activate through covalent modification of cysteyl residues (Macpherson et al., 2007). TRPA1 is an excitatory, nonselective cation channel implicated in somatosensory function, pain, and neurogenic inflammation. Through covalent modification of cysteine and lysine residues, TRPA1 can be activated by electrophilic compounds, including active ingredients of pungent natural products (e.g., allyl isothiocyanate), environmental irritants (e.g., acrolein), and endogenous ligands (4-hydroxynonenal) (Chen et al., 2008). General anesthetics activate TRPA1 nociceptive ion channels to enhance pain and inflammation (Matta et al., 2008; Leffler et al., 2011). TMS5 is a critical molecular determinant of menthol sensitivity (Xiao et al., 2008) and a variety of inhibitors which are analgesics. Another class of inhibitors are in the thiadiazole structural class of compounds, and they bind to the TRPA1 ankyrin repeat 6 (Tseng et al. 2018). Inhibitors are potential analgesics. The majority of TRPA1 inhibitors interact with the S5 transmembrane helices, forming part of the pore region of the channel. TRPA1 is a component of the nociceptive response to CO2 (Wang et al., 2010). TRPA1 is a polyunsaturated fatty acid sensor in mammals but not in flies and fish (Motter and Ahern, 2012). It is regulated by its N-terminal ankyrin repeat domain (Zayats et al., 2012). Mutations in TrpA1 cause alterred pain perception (Kremeyer et al. 2010). The hop compound, eudesmol, an oxygenated sesquiterpene, activates the channel (Ohara et al. 2015). These channels regulate heat and cold perception, mechanosensitivity, hearing, inflammation, pain, circadian rhythms, chemoreception, and other processes (Laursen et al. 2014). TRPA1 is a polymodal ion channel sensitive to temperature and chemical stimuli, but its resposes are species specific (Laursen et al. 2015). A probable binding site for general anesthetics has been identified (Ton et al. 2017), and specific residues involved in binding of the anesthetic, propofol, are known (Woll et al. 2017). TrpV1 and TrpA1 are inflammatory mediators causing cutaneous chronic itch in several diseases (Xie and Li 2018). TRPA1 is specifically activated by natural products including allyl isothiocyanate (mustard oil), cinnamaldehyde (cinnamon), allicin (garlic) and trans-anethole in Fennel Oil (FO) (Memon et al. 2019). Mutations in TRPA1 result in insensitivity to pain promoting algogens such as capsaicin, acid, and allyl isothiocyanate (AITC), have been documented (Eigenbrod et al. 2019). TRPA1 transduces noxious chemical stimuli into nociceptor electrical excitation and neuropeptide release, leading to pain and neurogenic inflammation. It is regulated by the membrane environment. Startek et al. 2019 found that mouse TRPA1 localizes to cholesterol-rich domains, and that cholesterol depletion decreases channel sensitivity to chemical agonists. Two structural motifs in TMSs 2 and 4 are involved in cholesterol interactions that are necessary for normal agonist sensitivity and plasma membrane localization. TRPA1 is an irritant sensor and a therapeutic target for treating pain, itch, and respiratory diseases. It can be activated by electrophilic compounds such as allyl isothiocyanate (AITC). A class of piperidine carboxamides (PIPCs) are potent noncovalent agonists (Chernov-Rogan et al. 2019). Saikosaponins are channel antogonists (Lee et al. 2019). hTRPA1 is activated by electrophiles such as N-methyl maleimide (NMM). A conformational switch of the protein, possibly associated with activation or desensitization of the ion channel, involves covalent derivatization of several cysteyl and lysyl residues in the transmembrane domain and the proximal N-terminal region as targets for electrophilic activation (Moparthi et al. 2020). Altering expression of the genes encoding Kv1.1, Piezo2, and TRPA1 regulate the response of mechanosensitive muscle nociceptors (Nagaraja et al. 2021). As a polymodal nocisensor, TRPA1 can be activated by thermal and mechanical stimuli as well as a wide range of chemically damaging molecules including small volatile environmental toxicants and endogenous algogenic lipids (Zsidó et al. 2021). After activation by such compounds, the ion channel opens up, allowing calcium influx into the cytosol, inducing signal transduction pathways. Then, calcium influx desensitizes irritant evoked responses and results in an inactive state of the ion channel. It was shown how reversible interactions with binding sites contribute to structural changes of TRPA1, leading to covalent bonding of agonists (Zsidó et al. 2021). The binding site(s) for antagonists have been determined for the TRPA1 ion channel (Gawalska et al. 2022). The hTRPA1 C-terminial domain (CTD) harbors cold and heat sensitive domains allosterically coupled to the S5-S6 pore region and the VSLD, respectively (Moparthi et al. 2022). TRPA1 is a sensor for inflammation and oxidative stress which contribute to the pathophysiology of major depressive disorder (MDD), and TRPA1 channels appear crucial to mediate behavioral impairment induced by chronic corticosterone administration (CCA) (Pereira et al. 2023). Neuronal and non-neuronal TRPA1 are therapeutic targets for pain and headache relief (Iannone et al. 2023). A TRPA1 mutant (R919*), identified in CRAMPT syndrome patients, confers hyperactivity when co-expressed with wild type TRPA1. The R919* mutant co-assembles with WT TRPA1 subunits into heteromeric channels at the plasma membrane. The R919* mutant hyperactivates channels by enhancing agonist sensitivity and calcium permeability, which could account for the observed neuronal hypersensitivity-hyperexcitability symptoms. Possibly, R919* TRPA1 subunits contribute to heteromeric channel sensitization by altering pore architecture and lowering energetic barriers to channel activation (Bali et al. 2023). Platycodonis Radix, a widely consumed herbal food produces a bioactive constituents, platycodins, alleviates LPS-induced lung inflammation through modulation of TRPA1 channels (Yang et al. 2023). The TRPA1 ion channel mediates oxidative stress-related migraine pathogenesis (Fila et al. 2024). TRPA1 influences Staphylococcus aureus skin infection in mice and associates with HIF-1a and MAPK pathway modulation (Yadav et al. 2024). Isoxazole-based TRPA1 inhibitors have analgesic effects in vivo (Albanese et al. 2025).
  Example: TRPA1 of Homo sapiens (O75762) [Animals]
  Substrates: cation
  Protein: TRPA1 (O75762) - Transient receptor potential cation channel subfamily A member 1 - Homo sapiens (Human) - 6 TMS - Membrane / Multi-pass membrane protein
  Structures: 3J9P, 6HC8, 6PQO, 6PQP, 6PQQ, 6V9V, 6V9W, 6V9X, 6V9Y
  OMIM: 604775
  PMIDs: 10066796, 16421571
  Pfam: PF00023, PF00520

1.A.4.6.4  The Pyrexia (Pyx) thermal TRP channel allowing increased tolerance to high temperature (Lee et al., 2005)AnimalsPyx of Drosophila melanogaster (Q9W0T5)
  Substrates: cation
  Protein: pyx (Q9W0T5) - Transient receptor potential channel pyrexia - Drosophila melanogaster (Fruit fly) - 5 TMS - Membrane / Multi-pass membrane protein
  PMIDs: 10731132, 12537572, 12537569, 15731759
  Pfam: PF00023, PF00520

1.A.4.6.5  Thermosensitive TPR channel TRPA1 (TrpA-1) of 1211 aas. Detects a temperature drop promoting increased longevity. This requires TPRA1-mediated Ca2+ influx and activation of protein kinase C. Human TRPA1 (TC# 1.A.4.6.3) can functionally substitute for worm TRPA-1 in promoting longevity (Xiao et al. 2013). Also mediates touch sensation.
  Example: TRPA1 of Caenorhabditis elegans [Animals]
  Substrates: calcium(2+)
  Protein: trpa-1 (Q18297) - Transient receptor potential cation channel subfamily A member 1 homolog - Caenorhabditis elegans - 4 TMS - Membrane / Multi-pass membrane protein

1.A.4.6.6  Water witch (Wtrw) of 986 aas, the "moist" humidity receptor, one of two hygrosensation receptors. These two transient receptor potential channels are needed for sensing humidity. The other is Nanchung (Nan), involved in detecting dry air. Neurons associated with specialized sensory hairs in the third segment of the antenna express these channels, and neurons expressing Wtrw and Nan project to central nervous system regions associated with mechanosensation. Construction of the hygrosensing system with opposing receptors may allow an organism to very sensitively detect changes in environmental humidity (Liu et al. 2007).
  Example: WtrW of Drosophila melanogaster
  Protein: wtrw (Q9VHY7) - HL04706p - Drosophila melanogaster (Fruit fly) - 8 TMS

1.A.4.6.7  TRP ankyrin 1 (TRPA1 of 1188 aas). It is a homotetrameric, non-selective, cation channel with multiple ankyrin repeats at the N-terminus. The systems from insects to birds are heat activatable, and this activation is dependent on an extracellular Ca2+ binding site near the vestibule surface. Neutralization of acidic amino acids by extracellular Ca2+ seems to be important for heat-evoked activation (Kurganov et al. 2017).
  Example: TRPA1 of Anolis carolinensis (Green anole) (American chameleon)
  Substrates: cation
  Protein: G1KQ06 - Uncharacterized protein - Anolis carolinensis (Green anole) - 7 TMS

1.A.4.6.8  
  Substrates: ion
  Protein: XP_026680479.1

1.A.4.7.1  The mechanically gated hearing and balance ion channel in sensory hair cells of the vertebrate inner ear, NompC (Sidi et al., 2003)AnimalsNompC of Danio rerio (zebrafish) (1614 aas; Q7T1G6)
  Substrates: calcium(2+)
  Protein: trpn1 (Q7T1G6) - Ion channel NompC - Danio rerio (Zebrafish) (Brachydanio rerio). - 10 TMS - Membrane / Multi-pass membrane protein
  PMIDs: 12805553
  Pfam: PF00023, PF00520

1.A.4.7.2  The sensory ion channel in tactile bristles of insects, NompC. The atomic structure of Drosophila NOMPC has been determined by single-particle electron cryo-microscopy. Structural analyses suggested that the ankyrin repeat domain (29 repeats) of NOMPC resembles a helical spring, suggesting its role of linking mechanical displacement of the cytoskeleton to the opening of the channel (Jin et al. 2017). Compression of the ankyrin chains imparts a rotational torque on the TRP domain, which may result in channel opening (Argudo et al. 2019).
  Example: NompC of Drosophila melanogaster (1619 aas; AAF59842) [Animals]
  Substrates: cation
  Protein: nompC (Q9VMR4) - NompC - Drosophila melanogaster (Fruit fly) - 9 TMS - Membrane / Multi-pass membrane protein
  PMIDs: 10731132, 12537572
  Pfam: PF00023, PF00520